A KEGG ortholog group

[Functional classification]
* KEGG Orthology (KO) > Not Included in Pathway or Brite > Unclassified: signaling and cellular processes > Cell growth

Name of this ortholog: spore coat protein E
KEGG ortholog K06328
Symbol: cotE

[Genes in model organisms]
* Bacillus subtilis subsp. subtilis 168: cotE

[References]
* Zheng LB et al. Gene encoding a morphogenic protein required in the assembly of the outer coat of the Bacillus subtilis endospore. Genes Dev 2:1047-54 (1988) PMID:3139490
* Little S and Driks A. Functional analysis of the Bacillus subtilis morphogenetic spore coat protein CotE. Mol Microbiol 42:1107-20 (2001) PMID:11737650
